Ortholog: aminotransferase
KEGG ortholog K00841
Symbol: patA
EC: 2.6.1.-

## Reactions catalysed
- N6-Acetyl-LL-2,6-diaminoheptanedioate + 2-Oxoglutarate <=> N-Acetyl-L-2-amino-6-oxopimelate + L-Glutamate (R04467)

## Pathways
- Lysine biosynthesis (map00300)
- Metabolic pathways (map01100)
- Biosynthesis of secondary metabolites (map01110)
- Biosynthesis of amino acids (map01230)

## Modules
- Lysine biosynthesis, acetyl-DAP pathway, aspartate => lysine (M00525)

## Functional classification
- KEGG Orthology (KO) > Brite Hierarchies > Protein families: metabolism > Amino acid related enzymes
- Amino acid related enzymes > Aminotransferase (transaminase) > Class I

## Genes in model organisms
- Bacillus subtilis subsp. subtilis 168: patA

## Cross-references
- COG: COG0436
- GO: 0008483

## References
- Rodionov DA et al. Regulation of lysine biosynthesis and transport genes in bacteria: yet another RNA riboswitch? Nucleic Acids Res 31:6748-57 (2003) doi:10.1093/nar/gkg900
